Organism: Pseudomonas aeruginosa PAO1
Location: Cytoplasmic
Specific function: carbon-nitrogen ligase activity, with glutamine as amido-N-donor

Reactions:
nicotinamide + H2O => ammonium + nicotinate
Monocarboxylic-Acid-Amides + Water => Monocarboxylates + Ammonium

Gene Ontology:
Function: carbon-nitrogen ligase activity, with glutamine as amido-N-donor

Protein: probable amidase (PA0704)